leontopodic acid
Homo sapiens, Comparative Toxicogenomics Database, MeSH C539083

Effects on cell and tissue processes:
- leontopodic acid inhibits the reaction [deoxynivalenol results in increased cell death], in U937 Cells (PMID 18636399)
- leontopodic acid results in increased cell growth, in U937 Cells (PMID 18636399)
- [leontopodic acid co-treated with Aflatoxin B1] results in decreased glutathione biosynthetic process, in Hep G2 Cells (PMID 18636399)
- [leontopodic acid co-treated with deoxynivalenol] results in decreased glutathione biosynthetic process, in U937 Cells (PMID 18636399)
- leontopodic acid results in increased glutathione peroxidase activity, in U937 Cells (PMID 18636399)
- leontopodic acid results in increased glutathione peroxidase activity, in Hep G2 Cells (PMID 18636399)
- leontopodic acid inhibits the reaction [Aflatoxin B1 results in increased reactive oxygen species biosynthetic process], in Hep G2 Cells (PMID 18636399)
- leontopodic acid inhibits the reaction [deoxynivalenol results in increased reactive oxygen species biosynthetic process], in U937 Cells (PMID 18636399)
